Organism: Homo sapiens
Source: CORUM
Cell line: MOLT-4 cells
Purification: coimmunoprecipitation
Reference: PMID 7545683

Subunits (3):
- FYN (FYN proto-oncogene, Src family tyrosine kinase): Tyrosine-protein kinase Fyn
- LCK (LCK proto-oncogene, Src family tyrosine kinase): Tyrosine-protein kinase Lck
- MS4A1 (membrane spanning 4-domains A1): B-lymphocyte antigen CD20

Complex: CD20-LCK-FYN-p75/80 complex
Lck accounted for most of the PTK activity in the CD20 complex. At the time of annotation, the identity of the additional member p75/80 of the protein complex was not known.
Functions: signaling
